carfilzomib
Mus musculus, Comparative Toxicogenomics Database, MeSH C524865

Carfilzomib results in increased secretion of protein:
- Ckm, Ldha (PMID 26899300)

Carfilzomib results in decreased expression of mRNA:
- Myh6 (PMID 26899300)

Carfilzomib results in increased expression of mRNA:
- Myh7 (PMID 26899300)

Interactions in context:
- Dexrazoxane inhibits the reaction [carfilzomib results in increased secretion of CKM protein] (PMID 26899300)
- carfilzomib inhibits the reaction [Acetaminophen results in increased activity of GPT protein] (PMID 27900802)
- Dexrazoxane inhibits the reaction [carfilzomib results in increased secretion of LDHA protein] (PMID 26899300)
- Dexrazoxane inhibits the reaction [carfilzomib results in decreased expression of MYH6 mRNA] (PMID 26899300)
- Dexrazoxane inhibits the reaction [carfilzomib results in increased expression of MYH7 mRNA] (PMID 26899300)
- carfilzomib inhibits the reaction [Acetaminophen results in increased expression of NOS2 mRNA] (PMID 27900802)
- PRKCSH gene mutant form results in increased susceptibility to carfilzomib (PMID 21685914)
- carfilzomib inhibits the reaction [Acetaminophen results in increased expression of PTGS2 mRNA] (PMID 27900802)
- carfilzomib inhibits the reaction [Acetaminophen results in increased expression of TNF protein] (PMID 27900802)

Effects on cell and tissue processes:
- carfilzomib results in decreased cell population proliferation, in Blood, Cell Line, Tumor (PMID 24389365)
- carfilzomib results in decreased cell population proliferation, in Blood (PMID 24389365)
- PTH protein modified form inhibits the reaction [carfilzomib results in decreased cell population proliferation], in Blood (PMID 24389365)
- PTH protein modified form inhibits the reaction [carfilzomib results in decreased cell population proliferation], in Blood, Cell Line, Tumor (PMID 24389365)
- carfilzomib inhibits the reaction [Acetaminophen results in decreased glutathione biosynthetic process], in Liver (PMID 27900802)
- carfilzomib results in increased negative regulation of hemoglobin biosynthetic process, in Plasma (PMID 26899300)
- Dexrazoxane inhibits the reaction [carfilzomib results in increased negative regulation of hemoglobin biosynthetic process], in Plasma (PMID 26899300)
- carfilzomib results in increased negative regulation of hh target transcription factor activity, in NIH 3T3 Cells (PMID 30818834)
- carfilzomib inhibits the reaction [Acetaminophen results in increased nitric oxide biosynthetic process], in Liver (PMID 27900802)
- carfilzomib results in increased positive regulation of reactive oxygen species biosynthetic process, in Plasma (PMID 26899300)
- Dexrazoxane inhibits the reaction [carfilzomib results in increased positive regulation of reactive oxygen species biosynthetic process], in Plasma (PMID 26899300)
- carfilzomib results in increased positive regulation of retinoic acid receptor signaling pathway, in Embryo, Mammalian, Fibroblasts, Cell Line (PMID 30818834)
- carfilzomib inhibits the reaction [Acetaminophen results in increased reactive oxygen species biosynthetic process], in Liver (PMID 27900802)
- carfilzomib results in decreased smoothened signaling pathway, in 3T3 Cells (PMID 31652400)
